Organisms with evidence: Cinchona
Source: PlantCyc 17.0

Reactions in order:
1. 1,6,7-trihydroxy-2-methylanthraquinone => robustaquinone D
   no enzyme is linked to this step in the database
2. robustaquinone D => 1,7,8-trihydroxy-6-methoxy-2-methylanthraquinone
   no enzyme is linked to this step in the database
3. 1,7,8-trihydroxy-6-methoxy-2-methylanthraquinone => 1,7-dihydroxy-6,8-dimethoxy-2-methylanthraquinone
   no enzyme is linked to this step in the database
4. 1,7-dihydroxy-6,8-dimethoxy-2-methylanthraquinone => robustaquinone A
   no enzyme is linked to this step in the database
5. robustaquinone A => 1,4-dihydroxy-6,7,8-trimethoxy-2-methylanthraquinone
   no enzyme is linked to this step in the database
6. 1,4-dihydroxy-6,7,8-trimethoxy-2-methylanthraquinone => 1,4,5-trihydroxy-6,7,8-trimethoxy-2-methylanthraquinone
   no enzyme is linked to this step in the database
7. 1,4,5-trihydroxy-6,7,8-trimethoxy-2-methylanthraquinone => robustaquinone G
   no enzyme is linked to this step in the database
8. 1,7-dihydroxy-6,8-dimethoxy-2-methylanthraquinone => robustaquinone C
   no enzyme is linked to this step in the database
   follows step 3
9. robustaquinone C => 1,5,7-trihydroxy-6,8-dimethoxyanthraquinone
   no enzyme is linked to this step in the database
10. 1,6,7-trihydroxy-2-methylanthraquinone => 1,6,7,8-tetrahydroxy-2-methylanthraquinone
   no enzyme is linked to this step in the database
11. 1,6,7,8-tetrahydroxy-2-methylanthraquinone => 1,6,8-trihydroxy-7-methoxy-2-methylanthraquinone
   no enzyme is linked to this step in the database
12. 1,6,8-trihydroxy-7-methoxy-2-methylanthraquinone => 1,3,8-trihydroxy-2-methoxyanthraquinone
   no enzyme is linked to this step in the database
13. 1,3,8-trihydroxy-2-methoxyanthraquinone => robustaquinone F
   no enzyme is linked to this step in the database
14. robustaquinone F => 1,5,7-trihydroxy-6,8-dimethoxyanthraquinone
   no enzyme is linked to this step in the database
15. 1,5,7-trihydroxy-6,8-dimethoxyanthraquinone => 1,7-dihydroxy-5,6,8-trimethoxyanthraquinone
   no enzyme is linked to this step in the database
   follows step 9
16. 1,7-dihydroxy-5,6,8-trimethoxyanthraquinone => robustaquinone H
   no enzyme is linked to this step in the database
17. robustaquinone C => robustaquinone E
   no enzyme is linked to this step in the database
   follows step 8
18. robustaquinone A => robustaquinone E
   no enzyme is linked to this step in the database
   follows step 4
19. robustaquinone D => robustaquinone B
   no enzyme is linked to this step in the database
   follows step 1
20. robustaquinone D => 1,5,7-trihydroxy-6-methoxy-2-methylanthraquinone
   no enzyme is linked to this step in the database
   follows step 1

The pathway described above is: robustaquinone biosynthesis

Identifier: PWY-5809
Pathway class: Quinone Secondary Metabolite Biosynthesis
Expected taxonomic range: Rubiaceae
References: PMID 11754943

Summary:
In the cell cultures of Cinchona robusta, elicitor can induce the formation of strong orange-colored anthraquinones. The ten anthraquinones isolated from the cell culture are highly substituted and they all have substitutions in both A and C rings. This is remarkable in that most anthraquinones found in the family Rubiaceae only have subsitutions in the C ring. Based on the closely related structures of these highly substituted anthraquinones (robustaquinones), a biosynthesis pathway schema with the smallest number of intermediates was proposed. At the time of proposing the schema, the authors were skeptical of the origin of the A, B, and C rings of these robustaquinones. Later, it was demonstrated by a carefully designed radio tracer study that, like alizarin (see alizarin biosynthesis) and other Rubiaceae anthraquinones, the three rings of robustaquinones are derived from isochorismate and alpha-ketoglutarate via 1,4-dihydroxy-2-naphthoate, and from DMAPP of the MEP pathway[PMID 11754943].
